Pathway: lipoprotein biosynthesis (diacylglyceryl transfer)
Organism: Ralstonia nicotianae (strain ATCC BAA-1114 / GMI1000) (Ralstonia solanacearum)

Class: Protein modification

Member: Phosphatidylglycerol--prolipoprotein diacylglyceryl transferase, gene lgt (RSc2410), UniProt Q8XWR3, EC 2.5.1.145
  L-cysteinyl-[prolipoprotein] + a 1,2-diacyl-sn-glycero-3-phospho-(1'-sn-glycerol) = an S-1,2-diacyl-sn-glyceryl-L-cysteinyl-[prolipoprotein] + sn-glycerol 1-phosphate + H(+) [RHEA:56712]
  Location: Cell inner membrane; Multi-pass membrane protein
  Evidence for the pathway: by sequence model
